# pyranose dehydrogenase (acceptor)
EC 1.1.99.29
Class: Oxidoreductases > Acting on the CH-OH group of donors > With unknown physiological acceptors
Systematic name: pyranose:acceptor oxidoreductase
Also called: pyranose dehydrogenase; pyranose-quinone oxidoreductase; quinone-dependent pyranose dehydrogenase; PDH

[Reaction]
* (1) a pyranose + acceptor = a pyranos-2-ulose (or a pyranos-3-ulose or a pyranos-2,3-diulose) + reduced acceptor
* (2) a pyranoside + acceptor = a pyranosid-3-ulose (or a pyranosid-3,4-diulose) + reduced acceptor

[Reactions in KEGG]
* Pyranose + Acceptor <=> 2-Dehydropyranose + Reduced acceptor (R07347)
* Pyranoside + Acceptor <=> 3-Dehydropyranoside + Reduced acceptor (R07348)

[Substrates]
* pyranose; acceptor; pyranoside

[Products]
* pyranos-2-ulose; pyranos-3-ulose; pyranos-2,3-diulose; reduced acceptor; pyranosid-3-ulose; pyranosid-3,4-diulose

[Comment]
* Requires FAD. A number of aldoses and ketoses in pyranose form, as well as glycosides, gluco-oligosaccharides, sucrose and lactose can act as a donor. 1,4-Benzoquinone or ferricenium ion (ferrocene oxidized by removal of one electron) can serve as acceptor. Unlike EC 1.1.3.10, pyranose oxidase, this fungal enzyme does not interact with O2 and exhibits extremely broad substrate tolerance with variable regioselectivity (C-3, C-2 or C-3 + C-2 or C-3 + C-4) for (di)oxidation of different sugars. D-Glucose is exclusively or preferentially oxidized at C-3 (depending on the enzyme source), but can also be oxidized at C-2 + C-3. The enzyme also acts on 1->4-alpha- and 1->4-beta-gluco-oligosaccharides, non-reducing gluco-oligosaccharides and L-arabinose, which are not substrates of EC 1.1.3.10. Sugars are oxidized in their pyranose but not in their furanose form.

[Orthologs]
* pyranose dehydrogenase (PDH, K20154)

[History]
* EC 1.1.99.29 created 2004

[References]
* Volc J et al. Pyranose 2-dehydrogenase, a novel sugar oxidoreductase from the basidiomycete fungus Agaricus bisporus Arch Microbiol 167:119-25 (1997) PMID:9042751
* Volc et al. C-2 and C-3 oxidation of D-Glc, and C-2 oxidation of D-Gal by pyranose dehydrogenase from Agaricus bisporus. Carbohydr Res 310:151-156 (1998)
* Volc J et al. Double oxidation of D-xylose to D-glycero -pentos-2,3-diulose (2,3-diketo-D-xylose) by pyranose dehydrogenase from the mushroom Agaricus bisporus. Carbohydr Res 329:219-25 (2000) PMID:11086703
* Volc J et al. Screening of basidiomycete fungi for the quinone-dependent sugar C-2/C-3 oxidoreductase, pyranose dehydrogenase, and properties of the enzyme from Macrolepiota rhacodes. Arch Microbiol 176:178-86 (2001) PMID:11511865
* Volc et al. C-3 oxidation of non-reducing sugars by a fungal pyranose dehydrogenase: spectral characterization. J Mol Catal, B Enzym 17:91-100 (2002)
